1,3,3'-Tri-O-methyl-4alpha-mannobiose
KEGG compound C22292

## Properties
- Formula: C15H28O11
- Exact mass: 384.1632
- Mol weight: 384.38

## Reactions
- S-Adenosyl-L-methionine + 3,3'-Di-O-methyl-4alpha-mannobiose <=> S-Adenosyl-L-homocysteine + 1,3,3'-Tri-O-methyl-4alpha-mannobiose (R12632, EC 2.1.1.365)
